SSPN
Type: protein
Organism: Homo sapiens
Identifier: Q14714
Protein name: Sarcospan

Curated causal relations that act on it:
1. BTF3 (Transcription factor BTF3) represses the expression of SSPN by transcriptional regulation (indirect).
  Evidence (PMID 17312387; Homo sapiens, pancreatic cancer cell): In contrast, BTF3 silencing resulted in down-regulation of several cancer-associated genes, including EPHB2, ABL2, HPSE2 and ATM, and up-regulation of KRAG, RRAS2, NFkappa-B, MRVI1, MADCAM1 and others. In conclusion, BTF3 is overexpressed in PDAC, where it acts as a transcriptional regulator rather than a direct modulator of apoptosis.